ETF1
Organism: Homo sapiens

Complexes listed under this subunit:
- Translation release factor ERF1-ERF3: CHEBI:15996, GSPT1, ETF1 [SIGNOR]
- eRF1-eRF3-GTP-Mg(2+) complex: GSPT1 x4, ETF1 x4 [CORUM, ComplexPortal, PDB; PMID 19906736, 24335085, 19417105, 14755292, 16914449; PDB:3e1y, PDB:3j5y]